L-methionine biosynthesis via de novo pathway in Methanohalobium evestigatum (strain ATCC BAA-1072 / DSM 3721 / NBRC 107634 / OCM 161 / Z-7303)

Class: Amino-acid biosynthesis

Sub-pathway: O-acetyl-L-homoserine from L-homoserine
Step 1 of 1: Homoserine O-acetyltransferase, gene metXA (Metev_1354), UniProt D7E9E0, EC 2.3.1.31
  L-homoserine + acetyl-CoA = O-acetyl-L-homoserine + CoA [RHEA:13701] PMID:28581482
  Location: Cytoplasm
  Function: Transfers an acetyl group from acetyl-CoA to L-homoserine, forming acetyl-L-homoserine.
  Evidence for the pathway: by sequence model
